Ras-specific guanine nucleotide-releasing factor RalGPS2 (gene RALGPS2, UniProt Q86X27, HMDBP11475, locus 1q25.2); also called Ral GEF with PH domain and SH3-binding motif 2, RalA exchange factor RalGPS2

Organism: Homo sapiens
Location: Cell membrane; Cytoplasm
General function: Involved in guanyl-nucleotide exchange factor activity
Specific function: Guanine nucleotide exchange factor for the small GTPase RALA. May be involved in cytoskeletal organization. May also be involved in the stimulation of transcription in a Ras-independent fashion
Domains: RasGEF (PF00617)

Associated metabolites
Guanosine triphosphate; Guanosine diphosphate; Guanosine monophosphate

Gene Ontology
Component: cell part; intracellular
Function: nucleoside-triphosphatase regulator activity; gtpase regulator activity; guanyl-nucleotide exchange factor activity; enzyme regulator activity
Process: biological regulation; regulation of biological process; small gtpase mediated signal transduction; intracellular signal transduction; regulation of cellular process; signal transduction

References
PMID 14702039, PMID 15489334, PMID 16710414, PMID 18669648, PMID 19690332, PMID 17081983, PMID 19413330, PMID 18220336, PMID 17564960